Reaction: H+ + NADPH + 5alpha-Androstan-3alpha-ol-17-one <-> NADP+ + 5alpha-Androstane-3alpha,17beta-diol (SABIO-RK)
MetaNetX Reaction: MNXR144285

Arabidopsis thaliana: With NAD(+) or NADP(+) as acceptor (EC 1.1.1), AKR4C8 (O80944). Source: Characterization of two novel aldo-keto reductases from Arabidopsis: expression patterns, broad substrate specificity, and an open active-site structure suggest a role in toxicant metabolism following stress (PMID 19616008).
  - H+ + 5alpha-Androstan-3alpha-ol-17-one + NADPH => 5alpha-Androstane-3alpha,17beta-diol + NADP+; rate law Michaelis-Menten; recombinant; pH 7, 25 °C; kcat/Km(5alpha-Androstan-3alpha-ol-17-one) 4150 M^-1 s^-1, Km(5alpha-Androstan-3alpha-ol-17-one) 5e-05 ± 1.1e-05 M, concentration(NADPH) 0.00015 M, kcat 0.3667 ± 0.03333 s^-1
  - 5alpha-Androstane-3alpha,17beta-diol + NADP+ => H+ + 5alpha-Androstan-3alpha-ol-17-one + NADPH; rate law Michaelis-Menten; recombinant; pH 7, 25 °C; kcat/Km(5alpha-Androstane-3alpha,17beta-diol) 5517 M^-1 s^-1, kcat 0.1067 ± 0.003333 s^-1, concentration(NADP+) 0.001 M, Km(5alpha-Androstane-3alpha,17beta-diol) 1.9e-05 ± 4e-06 M
Arabidopsis thaliana: With NAD(+) or NADP(+) as acceptor (EC 1.1.1), AKR4C9 (Q0PGJ6). Source: Characterization of two novel aldo-keto reductases from Arabidopsis: expression patterns, broad substrate specificity, and an open active-site structure suggest a role in toxicant metabolism following stress (PMID 19616008).
  - 5alpha-Androstane-3alpha,17beta-diol + NADP+ => 5alpha-Androstan-3alpha-ol-17-one + NADPH + H+; rate law Michaelis-Menten; recombinant; pH 7, 25 °C; Km(5alpha-Androstane-3alpha,17beta-diol) 2.36e-05 ± 3.8e-06 M, concentration(NADP+) 0.001 M, kcat/Km(5alpha-Androstane-3alpha,17beta-diol) 41.83 M^-1 s^-1, kcat 0.001 ± 0.0001667 s^-1
  - 5alpha-Androstan-3alpha-ol-17-one + NADPH + H+ => NADP+ + 5alpha-Androstane-3alpha,17beta-diol; rate law Michaelis-Menten; recombinant; pH 7, 25 °C; kcat/Km(5alpha-Androstan-3alpha-ol-17-one) 22.33 M^-1 s^-1, Km(5alpha-Androstan-3alpha-ol-17-one) 0.000262 ± 8.1e-05 M, concentration(NADPH) 0.00015 M, kcat 0.006 ± 0.0015 s^-1